Organism: Homo sapiens
Category: Metabolite Pathway / Drug Action

Description:
Tenecteplase is an enzyme that is part of the thrombolytics drug class, used to dissolve or break down blood clots. Tenecteplase activates plasminogen. Then zooming in even further to the endoplasmic reticulum within the liver, vitamin K1 2,3-epoxide uses vitamin K epoxide reductase complex subunit 1 to become reduced vitamin K (phylloquinone), and then back to vitamin K1 2,3-epoxide continually through vitamin K-dependent gamma-carboxylase. This enzyme also catalyzes precursors of prothrombin and coagulation factors VII, IX and X to prothrombin, and coagulation factors VII, IX and X. From there, these precursors and factors leave the liver cell and enter into the blood capillary bed. Once there, prothrombin is catalyzed into the protein complex prothrombinase complex which is made up of coagulation factor Xa/coagulation factor Va (platelet factor 3). These factors are joined by coagulation factor V. Through the two factors coagulation factor Xa and coagulation factor Va, thrombin is produced, which then uses fibrinogen alpha, beta, and gamma chains to create fibrin (loose). This is then turned into coagulation factor XIIIa, which is activated through coagulation factor XIII A and B chains. From here, fibrin (mesh) is produced which interacts with endothelial cells to cause coagulation. Plasmin is then created from fibrin (mesh), then joined by tissue-type plasminogen activator (tenecteplase) through plasminogen, and creates fibrin degradation products. These are enzymes that stay in your blood after your body has dissolved a blood clot. Coming back to the factors transported from the liver, coagulation factor X is catalyzed into a group of enzymes called the tenase complex: coagulation factor IX and coagulation factor VIIIa (platelet factor 3). This protein complex is also contributed to by coagulation factor VIII, which through prothrombin is catalyzed into coagulation factor VIIIa. From there, this protein complex is catalyzed into prothrombinase complex, the group of proteins mentioned above, contributing to the above process ending in fibrin degradation products. Another enzyme transported from the liver is coagulation factor IX which becomes coagulation factor IXa, part of the tense complex, through coagulation factor XIa. Coagulation factor XIa is produced through coagulation factor XIIa which converts coagulation XI to become coagulation factor XIa. Coagulation factor XIIa is introduced through chain of activation starting in the endothelial cell with collagen alpha-1 (I) chain, which paired with coagulation factor XII activates coagulation factor XIIa. It is also activated through plasma prekallikrein and coagulation factor XIIa which activate plasma kallikrein, which then pairs with coagulation factor XII simultaneously with the previous collagen chain pairing to activate coagulation XIIa. Lastly, the previously transported coagulation factor VII and tissue factor coming from a vascular injury work together to activate tissue factor: coagulation factor VIIa. This enzyme helps coagulation factor X catalyze into coagulation factor Xa, to contribute to the prothrombinase complex and complete the pathway.

Proteins:
Tenecteplase; Coagulation factor V (F5, P12259); Plasminogen (PLG, P00747); Coagulation factor X (F10, P00742); Vitamin K epoxide reductase complex subunit 1 (VKORC1, Q9BQB6); Fibrinogen gamma chain (FGG, P02679); Coagulation factor VII (F7, P08709); Coagulation factor VIII (F8, P00451); Coagulation factor IX (F9, P00740); Tissue factor (F3, P13726); Collagen alpha-1(I) chain (COL1A1, P02452); Coagulation factor XII (F12, P00748); Coagulation factor XIII A chain (F13A1, P00488); Precursors of Prothrombin and coagulation factors VII, IX, ad X (F2, P00734); Prothrombin and coagulation factors VII, IX and X (F2, P00734); Coagulation factor XI (F11, P03951); Prothrombin (F2, P00734); Plasma kallikrein (KLKB1, P03952); Tissue-type plasminogen activator (PLAT, P00750); Coagulation factor XIII B chain (F13B, P05160); Fibrinogen alpha chain (FGA, P02671); Fibrinogen beta chain (FGB, P02675); Vitamin K-dependent gamma-carboxylase (GGCX, P38435)

Metabolites:
Reduced Vitamin K (phylloquinone); Vitamin K1 2,3-epoxide

Reactions:
1. Plasminogen (PLG) => Plasminogen (PLG) (the change is not specified); catalyst: Tissue-type plasminogen activator (PLAT); EC 3.4.21.68; in Extracellular Space
2. Coagulation factor V (F5) => Coagulation factor V (F5) (the change is not specified); catalyst: Prothrombin (F2); EC 3.4.21.5; in Extracellular Space
3. Coagulation factor VIII (F8) => Coagulation factor VIII (F8) (the change is not specified); catalyst: Prothrombin (F2); EC 3.4.21.5; in Extracellular Space
4. Coagulation factor X (F10) => Coagulation factor X (F10) (the change is not specified); catalyst: Tenase complex (F8, F9), Tissue factor:Coagulation factor VIIa (F7, F3); EC 3.4.21.22; in Extracellular Space
5. Prothrombin (F2) => Prothrombin (F2) (the change is not specified); in Extracellular Space
6. Coagulation factor XI (F11) => Coagulation factor XI (F11) (the change is not specified); catalyst: Coagulation factor XII (F12); EC 3.4.21.38
7. Coagulation factor IX (F9) => Coagulation factor IX (F9) (the change is not specified); catalyst: Coagulation factor XI (F11); EC 3.4.21.27; in Extracellular Space
8. Precursors of Prothrombin and coagulation factors VII, IX, ad X (F2) => Prothrombin and coagulation factors VII, IX and X (F2); catalyst: Vitamin K-dependent gamma-carboxylase (GGCX); EC 4.1.1.90; in Extracellular Space
9. Transport: Prothrombin and coagulation factors VII, IX and X (F2) => Prothrombin and coagulation factors VII, IX and X (F2)
10. Fibrinogen (FGA, FGB, FGG) => Fibrin (loose) (FGA, FGB, FGG); catalyst: Prothrombin (F2); EC 3.4.21.5; in Extracellular Space
11. Fibrin (loose) (FGA, FGB, FGG) => Fibrin (mesh) (FGA, FGB, FGG); catalyst: Coagulation factor XIIIa (F13B, F13A1); EC 2.3.2.13; in Extracellular Space
12. Fibrin (mesh) (FGA, FGB, FGG) => Fibrin degradation products (FGA, FGB, FGG); catalyst: Plasminogen (PLG); EC 3.4.21.7; in Extracellular Space
13. Reduced Vitamin K (phylloquinone) => Vitamin K1 2,3-epoxide; catalyst: Vitamin K-dependent gamma-carboxylase (GGCX); EC 4.1.1.90
14. Vitamin K1 2,3-epoxide => Reduced Vitamin K (phylloquinone); catalyst: Vitamin K epoxide reductase complex subunit 1 (VKORC1); EC 1.1.4.1

Regulation:
Activation (+): Tenecteplase [Extracellular Space]; Tenecteplase activation of Plasminogen; Plasminogen (PLG) [Extracellular Space]
Activation (+): Collagen alpha-1(I) chain (COL1A1) [Extracellular Space]; Coagulation factor XII (F12) [Extracellular Space]; XII activated to XIIa by Collagen
Activation (+): Coagulation factor XII (F12) [Extracellular Space]; XII activated to XIIa by Plasma kallikrein; Plasma kallikrein (KLKB1) [Extracellular Space]
Activation (+): Coagulation factor XII (F12) [Extracellular Space]; Plasma prekallikrein activated to Plasma kallikrein by XIIa; Plasma kallikrein (KLKB1) [Extracellular Space]; Plasma kallikrein (KLKB1)
Activation (+): Coagulation factor XIII B chain (F13B); Coagulation factor XIIIa (F13B, F13A1); Coagulation factor XIII A chain (F13A1); Coagulation factor XIII A and B activate to Coagulation factor XIIIa
Activation (+): Tissue factor:Coagulation factor VIIa (F7, F3); Coagulation factor VII (F7); Tissue factor (F3); Activate Coagulatin factor VII to VIIa by binding to Tissue Factor

Linked pathways:
Activate Coagulatin factor VII to VIIa by binding to Tissue Factor; Tenecteplase activation of Plasminogen; Coagulation factor XIII A and B activate to Coagulation factor XIIIa; XII activated to XIIa by Collagen; XII activated to XIIa by Plasma kallikrein; Plasma prekallikrein activated to Plasma kallikrein by XIIa

References:
PMID 18520712, PMID 12173205, PMID 2318848, PMID 3030813, PMID 14574404, PMID 2888762

Pathway: Tenecteplase Action Pathway (SMP0000283, PW000305)